DCTD (Homo sapiens): relations recorded in HumanCyc
These relations were computed from reaction records, so a cited paper may support only one of the underlying steps.

DCTD catalyses a step that follows the step catalysed by DCK [PMID 1406603, 7685356]; DCTPP1 [PMID 7685356].
DCTD catalyses a step that precedes the step catalysed by CPS1 [PMID 6249820, 7248316, 7685356]; GLUL [PMID 7642519, 7685356, 8448179, 8551033, 9359847, 16267323 and 1 more]; GMPR [PMID 7685356]; GMPR2 [PMID 7685356]; GNPDA1 [PMID 7685356]; GNPDA2 [PMID 7685356].